Reaction: NADP(+) + (R)-alpha-terpineol = decanal + NADPH
Not balanced or not checked.
Compounds:
- NADP(+) (MNXM5; chebi:58349), C21H25N7O17P3, charge -3, SMILES NC(=O)C1=CC=C[N+]([C@@H]2O[C@H](COP(=O)([O-])OP(=O)([O-])OC[C@H]3O[C@@H](N4C=NC5=C4N=CN=C5N)[C@H](OP(=O)([O-])[O-])[C@@H]3O)[C@@H](O)[C@H]2O)=C1
- (R)-alpha-terpineol (MNXM734482; chebi:300), C10H18O, charge 0, SMILES CC1=CC[C@H](C(C)(C)O)CC1
- decanal (MNXM7260; chebi:31457), C10H20O, charge 0, SMILES CCCCCCCCCC=O
- NADPH (MNXM738702; chebi:57783), C21H26N7O17P3, charge -4, SMILES NC(=O)C1=CN([C@@H]2O[C@H](COP(=O)([O-])OP(=O)([O-])OC[C@H]3O[C@@H](N4C=NC5=C4N=CN=C5N)[C@H](OP(=O)([O-])[O-])[C@@H]3O)[C@@H](O)[C@H]2O)C=CC1

The same reaction in each source database:
- ModelSEED: NADP + 3 H+ + (R)-(+)-alpha-Terpineol = NADPH + Decanal

Names: alcohol dehydrogenase [NAD(P)+]; ALCOHOL-DEHYDROGENASE-NADP+-RXN.c.metaexp.CPD-14023_CPD-8490_NADP_NADPH; alcohol dehydrogenase [NAD(P)]; alcohol:NAD(P)+ oxidoreductase; aldehyde reductase (NADPH/NADH); retinal reductase; alcohol dehydrogenase [NAD(P)(+)]
EC numbers: 1.1.1.71 (alcohol dehydrogenase [NAD(P)(+)])
Source identifiers: ModelSEED rxn36000
MetaNetX MNXR181335
